MNXR199750: reaction in the MetaNetX namespace

Reaction: diphosphate + 3-methyl-2-hydroxybutanoyl-[PCP1 domain within HctE NRPS] + NADP(+) + AMP = a holo PCP1 domain within [HctE NRPS] + H(+) + ATP + 3-methyl-2-oxobutanoate + NADPH
Mass and charge balanced.

The same reaction in each source database:
- MetaCyc RXN-23058: 3-methyl-2-oxobutanoate + a holo PCP1 domain within [HctE NRPS] + ATP + NADPH + H+ => 3-methyl-2-hydroxybutanoyl-[PCP1 domain within HctE NRPS] + AMP + diphosphate + NADP+
